peregrinol diphosphate synthase
EC 4.2.1.174
Class: Lyases > Carbon-oxygen lyases > Hydro-lyases
Systematic name: geranylgeranyl-diphosphate hydro-lyase (peregrinol-diphosphate-forming)
Also called: MvCPS1

Reaction:
peregrinol diphosphate = geranylgeranyl diphosphate + H2O

Reactions in KEGG:
Peregrinol diphosphate <=> Geranylgeranyl diphosphate + H2O (R11821)

Substrates:
peregrinol diphosphate

Products:
geranylgeranyl diphosphate; H2O

Comment:
Isolated from the plant Marrubium vulgare (white horehound). Involved in marrubiin biosynthesis.

Orthologs:
peregrinol diphosphate synthase (CPS1, K23042)

History:
EC 4.2.1.174 created 2017

References:
Zerbe P et al. Diterpene synthases of the biosynthetic system of medicinally active diterpenoids in Marrubium vulgare. Plant J 79:914-27 (2014) PMID:24990389
